C1c-C5a:N1a+*-*+O5a:C1a+C1y-C1a+C1y
KEGG reaction class RC03409 (atom-type changes at the reaction centre, the different atoms and the matched atoms)

Substrate-product pairs
- Antibiotic JI-20B / 6'-Oxo-G418
- 6'-Oxo-G418 / Antibiotic JI-20Ba

Reactions
- 6'-Oxo-G418 + L-Glutamate <=> Antibiotic JI-20Ba + 2-Oxoglutarate (R11298)
- 6'-Oxo-G418 + L-Glutamate <=> Antibiotic JI-20B + 2-Oxoglutarate (R11299)

Pathways
- Neomycin, kanamycin and gentamicin biosynthesis (rn00524)
- Biosynthesis of secondary metabolites (rn01110)

Orthologs
- JI-20A/JI-20Ba transaminase [EC:2.6.1.-] (K20596)
- JI-20B transaminase / epimerase [EC:2.6.1.-] (K20597)
